Protein: Katna1 (katanin catalytic subunit A1)
Organism: Rattus norvegicus
Source: PhosphoSitePlus regulatory sites
Protein type: EC 3.6.4.3; Hydrolase; Motility/polarity/chemotaxis
UniProt: Q6E0V2

Modified sites with a known effect (1):
- K330 sumoylation: HEASRRVkAELLVQM | process: cell growth, induced; cytoskeletal reorganization | note: K330 SUMOylation enhances hippocampal neurite outgrowth and promotes the microtubule severing activity of KATNA1. | PMID 35868557
